# outer membrane protein, multidrug efflux system
KEGG ortholog K18300
Symbol: oprN

Modules
  Multidrug resistance, efflux pump MexEF-OprN (M00641)

Functional classification
  KEGG Orthology (KO) > Brite Hierarchies > Protein families: signaling and cellular processes > Transporters
  KEGG Orthology (KO) > Brite Hierarchies > Protein families: signaling and cellular processes > Antimicrobial resistance genes
  Transporters > Other transporters > Pores ion channels
  Antimicrobial resistance genes > Gene sets > Multipdrug resistance modules > Multidrug resistance, efflux pump MexEF-OprN

Genes in model organisms
  Pseudomonas aeruginosa PAO1: oprN

Cross-references
  COG: COG1538
  TC: 1.B.17

References
  Maseda H et al. Transcriptional regulation of the mexEF-oprN multidrug efflux pump operon by MexT and an unidentified repressor in nfxC-type mutant of Pseudomonas aeruginosa. FEMS Microbiol Lett 311:36-43 (2010) doi:10.1111/j.1574-6968.2010.02063.x
  Depardieu F et al. Modes and modulations of antibiotic resistance gene expression. Clin Microbiol Rev 20:79-114 (2007) doi:10.1128/CMR.00015-06
